Relations of Homo sapiens ASB15 in Comparative Toxicogenomics Database, through Pathway Commons
Pathway Commons computed the links between genes from records about chemicals. Many just mean that two genes share a chemical or a treatment in the cited papers.

ASB15 is affected by CGP 52608 [PMID 28238834]; Resveratrol [PMID 23557933]; doxorubicin [PMID 29803840]; titanium dioxide [PMID 34973136].
ASB15 is in a complex with RORA.